One subsystem of Moore2023 - Gloeocapsopsis dulcis model  (BioModels MODEL2303050001), a genome-scale metabolic model of Gloeocapsopsis dulcis: 9 reactions.
The model assigns no subsystems; reactions are grouped by the KEGG pathway of their KEGG reaction, so a group may be only a fragment of its pathway.

reaction | equation | compartment | EC | gene rule | PMID
Thiamin hydrolase | H2O + Thiamin => H+ + Toxopyrimidine + 4-Methyl-5--2-hydroxyethyl-thiazole | cytosol | 3.5.99.2 | - | -
ATP:4-amino-5-hydroxymethyl-2-methylpyrimidine 5-phosphotransferase | ATP + Toxopyrimidine => ADP + H+ + 4-Amino-5-phosphomethyl-2-methylpyrimidine | cytosol | 2.7.1.49 | - | -
thiC (gene name) | S-Adenosyl-L-methionine + AIR <=> Formate + L-Methionine + H+ + CO + 4-Amino-5-phosphomethyl-2-methylpyrimidine + 5'-Deoxyadenosine | cytosol | 4.1.99.17 | - | -
ATP:4-amino-2-methyl-5-phosphomethylpyrimidine phosphotransferase | ATP + H+ + 4-Amino-5-phosphomethyl-2-methylpyrimidine => ADP + 4-Amino-2-methyl-5-diphosphomethylpyrimidine | cytosol | 2.7.4.7 | - | -
2-methyl-4-amino-5-hydroxymethylpyrimidine-diphosphate:4-methyl-5-(2-phosphoethyl)-thiazole 2-methyl-4-aminopyridine-5-methenyltransferase | 4-Methyl-5--2-phosphoethyl-thiazole + 4-Amino-2-methyl-5-diphosphomethylpyrimidine => PPi + Thiamine phosphate | cytosol | 2.5.1.3 | - | -
ATP:thiamin-phosphate phosphotransferase | ATP + H+ + Thiamine phosphate => ADP + TPP | cytosol | 2.7.4.16 | - | -
thiamine-phosphate diphosphorylase | 2 H+ + 4-Amino-2-methyl-5-diphosphomethylpyrimidine + 2-(2-Carboxy-4-methylthiazol-5-yl)ethyl phosphate => CO2 + PPi + Thiamine phosphate | cytosol | 2.5.1.3 | - | -
1-Deoxy-D-xylulose-5-phosphate pyruvate-lyase (carboxylating) | Pyruvate + H+ + Glyceraldehyde3-phosphate => CO2 + 1-deoxy-D-xylulose5-phosphate | cytosol | 2.2.1.7 | - | -
glycine oxidase | O2 + Glycine => H2O2 + Iminoglycine | cytosol | 1.4.3.19 | - | -

Subsystem: Thiamine metabolism